Ces1d (carboxylesterase 1D)
Rattus norvegicus, PhosphoSitePlus regulatory sites

Protein type: EC 3.1.1.1; EC 3.1.1.67
UniProt: P16303

Modified sites with a known effect (2):
- N506 phosphorylation: ANFARNGnPNGGGLP | domain COesterase | function: enzymatic activity, induced | note: mutation to serine selectively stimulated hydrolysis but was not sufficient to confer cholesteryl esterase activity. | PMID 11429416
- S506 phosphorylation: ANFARNGsPNGGGLP | domain COesterase | function: enzymatic activity, induced | note: increases cholesterol esterase activities and decreases PNPA esterase (change of substrate specificity from water soluble to hydrophobic substrates) | PMID 15866484
